Curated chemical-gene interactions, Comparative Toxicogenomics Database
Organism: Mus musculus

The compound results in decreased expression of mRNA:
- Il6 (PMID 17766677)

Interactions in context:
- the compound inhibits the reaction [Lipopolysaccharides results in increased expression of CCL2 protein] (PMID 19880577)

Compound: CP 105696 (MeSH C089698)
